Relations of Homo sapiens SNORA35B in Comparative Toxicogenomics Database, through Pathway Commons

SNORA35B is affected by doxorubicin [PMID 29803840].